Sprr2b (MGI:MGI:1330352)
GO-CAM causal activity model. Organism: Mus musculus.

Annotated activities:
- Sprr2b acts causally upstream of or within response to estradiol [PMID 15232223]